ModelSEED biochemistry: reactions without an EC number (Primary Database) (part 15 of 108)

21104 reactions.

3-Indoleacetonitrile => indol-3-ylacetothiohydroxamate-O-sulfonate
  RXNQT-4351.c, rxn27075; MetaCyc RXNQT-4351; not balanced as written (MI:O:-4/S:-2|CI:2)
H+ + Thiocyanate + indole-3-carbinol => H2O + indol-3-ylmethylisothiocyanate
  RXNQT-4352.c, rxn27076; MetaCyc RXNQT-4352
3,3'-diindolylmethane => 2 indole-3-carbinol
  RXNQT-4353.c, rxn27077; MetaCyc RXNQT-4353; not balanced as written (MI:C:-1/H:-4/O:-2)
indole-3-carbinol => methyl indole-3-carboxylate
  RXNQT-4354.c, rxn27078; MetaCyc RXNQT-4354; not balanced as written (MI:C:1/O:1)
indole-3-carbinol => 2 H+ + Indole-3-carbaldehyde
  RXNQT-4355.c, rxn27079; dG'0 -6.6 +/- 0.5 kcal/mol (eQuilibrator); MetaCyc RXNQT-4355; not balanced as written (CI:2)
GSH + indole-3-carbinol <=> H2O + indol-3-ylmethyl-glutathione
  RXNQT-4356.c, rxn27080; dG'0 -5.9 +/- 0.6 kcal/mol (eQuilibrator); MetaCyc RXNQT-4356
L-Cysteine + indole-3-carbinol <=> H2O + indol-3-ylmethyl-cysteine
  RXNQT-4357.c, rxn27081; MetaCyc RXNQT-4357
L-Ascorbate + H+ + indole-3-carbinol => H2O + ascorbigen
  RXNQT-4358.c, rxn27082; MetaCyc RXNQT-4358
H2O + 4-Methoxyglucobrassicin <=> H+ + beta-D-Glucose + 4-methoxy-3-indolylmethyl glucosinolate aglycone
  RXNQT-4359.c, rxn27083; MetaCyc RXNQT-4359
4-methoxy-3-indolylmethyl glucosinolate aglycone => Sulfate + 4-methoxy-3-indolylmethylisothiocyanate
  RXNQT-4360.c, rxn27084; MetaCyc RXNQT-4360
GSH + 4-methoxy-3-indolylmethylisothiocyanate <=> H+ + 4-methoxy-3-indolylmethylisothiocyanate-glutathione
  RXNQT-4361.c, rxn27085; MetaCyc RXNQT-4361
2 H2O + 4-methoxy-3-indolylmethylisothiocyanate-glutathione <=> L-Glutamate + Glycine + 2-thioxo1,3-thiazolidine-4-carboxylate + 4-methoxy-3-indolylmethylamine
  RXNQT-4362.c, rxn27086; MetaCyc RXNQT-4362
GSH + indol-3-ylmethylisothiocyanate <=> H+ + indol-3-ylmethylisothiocyanate-glutathione
  RXNQT-4363.c, rxn27087; MetaCyc RXNQT-4363
2 H2O + indol-3-ylmethylisothiocyanate-glutathione <=> L-Glutamate + Glycine + 3-aminomethylindole + 2-thioxo1,3-thiazolidine-4-carboxylate
  RXNQT-4364.c, rxn27088; MetaCyc RXNQT-4364
2 Sulfate + 11 H+ + 8 e- <=> 5 H2O + H2S2O3
  SOXA-FDENIT-RXN.c, rxn27207; MetaCyc SOXA-FDENIT-RXN; not balanced as written (MI:R:-8|CI:-8)
2 Sulfate + 11 H+ + 8 e- <=> 5 H2O + H2S2O3
  SOXA-FDENIT-RXN.p, rxn27208; MetaCyc SOXA-FDENIT-RXN; not balanced as written (MI:R:-8|CI:-8); obsolete duplicate of rxn27207
3 H2O + 4 Fe+3 + S-Sulfanylglutathione => GSH + 5 H+ + Sulfite + 4 Fe+2
  SULFFEOXIDO-RXN.c, rxn27261; MetaCyc SULFFEOXIDO-RXN
3 H2O + 4 Fe+3 + S-Sulfanylglutathione => GSH + 5 H+ + Sulfite + 4 Fe+2
  SULFFEOXIDO-RXN.p, rxn27262; MetaCyc SULFFEOXIDO-RXN; obsolete duplicate of rxn27261
H2O + Octanoyl-CoA => CoA + H+ + octanoate
  peroxisomal acyl-CoA thioesterase, rxn27310; dG'0 -6.7 +/- 1.5 kcal/mol (dGPredictor); BiGG FACOAE80, PTE9x; Rhea 30143, 30144, 30145, 30146; also called acyl-CoA thioesterase; acyl-coa thiolase (c8:0); fatty-acid-CoA thioesterase (octanoate); obsolete duplicate of rxn08447
2 H+ + 2 e- + Ox-Thioredoxin <=> Red-Thioredoxin
  THIOREDOXIN-RXN.c, rxn27319; MetaCyc THIOREDOXIN-RXN; not balanced as written (MI:R:-2|CI:-2)
Donor-H2 + tetrahydrothiophene 1-oxide <=> H2O + Acceptor + tetrahydrothiophene
  THTOREDUCT-RXN.c, rxn27325; MetaCyc THTOREDUCT-RXN; not balanced as written (CPDFORMERROR)
Donor-H2 + tetrahydrothiophene 1-oxide <=> H2O + Acceptor + tetrahydrothiophene
  THTOREDUCT-RXN.e, rxn27326; MetaCyc THTOREDUCT-RXN; not balanced as written (CPDFORMERROR); obsolete duplicate of rxn27325, rxn27327
Donor-H2 + tetrahydrothiophene 1-oxide <=> H2O + Acceptor + tetrahydrothiophene
  THTOREDUCT-RXN.p, rxn27327; MetaCyc THTOREDUCT-RXN; not balanced as written (CPDFORMERROR); obsolete duplicate of rxn27325, rxn27326
Cytochromes-B + Red-Ubiquinol-8-Oxidoreductases <=> Cytochromes-B-Reduced + Ox-Ubiquinone-8-Oxidoreductases
  UBIQUINOL-OX-RXN.c, rxn27402; MetaCyc UBIQUINOL-OX-RXN; not balanced as written (CPDFORMERROR)
Phosphate + Deoxyuridine <=> Uracil + DEOXY-RIBOSE-1P
  URA-PHOSPH-RXN.c, rxn27423; dG'0 -1.1 +/- 0.5 kcal/mol (eQuilibrator); MetaCyc URA-PHOSPH-RXN
H+ + Malonyl-CoA + eicosapentaenoyl CoA <=> CoA + CO2 + 3-oxo-docosapentaenoyl-CoA
  RXN-13442.c, rxn28223; MetaCyc RXN-13442
4-Hydroxyglucobrassicin => Glucobrassicin
  RXN-2162.v, rxn28263; MetaCyc RXN-2162; not balanced as written (MI:O:1); obsolete duplicate of rxn23775
L-Cysteine + O-Acetyl-L-homoserine => Acetate + H+ + L-Cystathionine
  RXN-721.d, rxn28338; KEGG R03217; Rhea 30931, 30932, 30933, 30934
Plant-Ceramides-I <=> Plant-Ceramides-II
  RXN-7796.r, rxn28369; MetaCyc RXN-7796; obsolete duplicate of rxn24447
2 NADP + 2 H+ + 4 e- <=> 2 NADPH
  RXN-924.d, rxn28447; MetaCyc RXN-924; not balanced as written (MI:R:-4|CI:-4); obsolete duplicate of rxn25467
Umbelliferone => Esculetin
  RXN-9262.c, rxn28463; MetaCyc RXN-14165; not balanced as written (MI:O:1)
dTDP-rhamnose + Lipopolysaccharides <=> dTDP + CPD0-944
  RXN0-5129.p, rxn28667; MetaCyc RXN0-5129; not balanced as written (MI:C:-162/H:-281/N:-2/O:-88/P:-4|CI:9); obsolete duplicate of rxn26121
ATP + (R)-beta-lysine + EG12099-MONOMER <=> PPi + AMP + MONOMER0-4200
  RXN0-6531.c, rxn28773; MetaCyc RXN0-6531; not balanced as written (CPDFORMERROR)
7 H+ + Nitrite + 6 e- <=> 2 H2O + NH3
  RXN0-6954.c, rxn28790; MetaCyc RXN-13578, RXN0-6954; not balanced as written (MI:R:-6|CI:-6)
H2O + trans-Zeatin riboside monophosphate <=> ribose-5-phosphate + Zeatin
  RXN26F-4.c, rxn28814; dG'0 -3.2 +/- 0.6 kcal/mol (eQuilibrator); MetaCyc RXN-4314; Rhea 48564, 48565, 48566, 48567; also called RXN26F-4; obsolete duplicate of rxn23925
L-Gulonolactone => L-Ascorbate + 3 H+
  RXN4FS-11.m, rxn28843; MetaCyc RXN4FS-11; not balanced as written (CI:2); obsolete duplicate of rxn26758
Squalene 2,3-oxide => CPDQT-50
  RXNQT-4181, rxn28912; MetaCyc RXNQT-4181
AMP + GTP <=> ADP + GDP
  Adenylate kinase 2, rxn30084; dG'0 0.1 +/- 0.0 kcal/mol (openTECR); MetaCyc RXN-14074; BiGG ADK1_2, ADK2_2, ADK3, ADK3m; Rhea 29863, 29864, 29865, 29866; also called adentylate kinase (GTP); obsolete duplicate of rxn08066
AMP + ITP <=> ADP + IDP
  Adenylate kinase 2, rxn30085; dG'0 -0.1 +/- 1.5 kcal/mol (dGPredictor); BiGG ADK1_3, ADK2_3, ADK4, ADK4m; Rhea 29867, 29868, 29869, 29870; also called adentylate kinase (ITP); obsolete duplicate of rxn08067
H2O + CoA => Adenosine 3-5-bisphosphate + 2 H+ + Phosphopantetheine
  CoA hydrolase (peroxisomal), rxn30361; KEGG R10747; MetaCyc RXN-10811; BiGG ACPS, ACPSm, COAHLp; Rhea 64988, 64989, 64990, 64991; also called AcylCarrierProteinSynthase; CoA hydrolase; CoA nucleotidohydrolase; acyl carrier protein synthase; obsolete duplicate of rxn09532, rxn21132
L-Glutamate5-semialdehyde <=> H2O + H+ + 1-Pyrroline-5-carboxylate
  L-glutamate 5-semialdehyde dehydratase, reversible, mitochondrial, rxn30382; KEGG R03314; MetaCyc SPONTPRO-RXN; BiGG G5SADr, G5SADrm, G5SADs, G5SADsi; Rhea 28234, 28235, 28236, 28237; also called L-glutamate 5-semialdehyde dehydratase (spontaneous); L-glutamate 5-semialdehyde dehydratase, reversible; L-glutamate5-semialdehydedehydratase-reversible; l-glutamate 5-semialdehyde dehydratase; obsolete duplicate of rxn02374
H+ + 2-isopropyl-3-oxosuccinate => CO2 + 4MOP
  2-oxo-4-methyl-3-carboxypentanoate decarboxylation, rxn30417; dG'0 -3.1 +/- 1.3 kcal/mol (Group contribution); KEGG R01652; MetaCyc RXN-7800; BiGG OMCDC, OMCDCm; Rhea 25078, 25079, 25080, 25081; obsolete duplicate of rxn01208, rxn33725
H2O + H+ + 3-Hydroxy-L-1-pyrroline-5-carboxylate <=> L-4-Hydroxyglutamatesemialdehyde
  L-1-Pyrroline-3-hydroxy-5-carboxylate spontaneous conversion to L-4-Hydroxyglutamate semialdehyde, mitochondrial, rxn30419; KEGG R04443; MetaCyc RXN-14471; BiGG PHCHGS, PHCHGSm; also called L-1-Pyrroline-3-hydroxy-5-carboxylate spontaneous conversion to L-4-Hydroxyglutamate semialdehyde; L-1-Pyrroline-3-hydroxy-5-carboxylatespontaneousconversiontoL-4-Hydroxyglutamatesemialdehyde; obsolete duplicate of rxn03070, rxn32541
H2O + chitobiose-6-phosphate => N-Acetyl-D-glucosamine + N-Acetyl-D-glucosamine 6-phosphate
  chitobiose-6-phosphate hydrolase, rxn30466; dG'0 -3.5 +/- 0.7 kcal/mol (eQuilibrator); MetaCyc RXN0-5243; BiGG CHITPH
3 NADH + 3 H+ + Sulfite => 3 H2O + 3 NAD + H2S
  sulfite reductase (NADH), rxn30524; KEGG R10146; BiGG SULRix; Rhea 55316, 55317, 55318, 55319
Formate + H+ <=> CO2 + H2
  F or mate-hydrogen lyase, rxn30547; dG'0 5.3 +/- 1.0 kcal/mol (Group contribution); MetaCyc FHLMULTI-RXN; BiGG FHL, FHLe; Rhea 27610, 27611, 27612, 27613; also called Formate-hydrogen lyase; obsolete duplicate of rxn08518
Naringenin => 3 H+ + Apigenin
  APIGNAR-RXN, rxn30613; MetaCyc APIGNAR-RXN; not balanced as written (CI:-2)
H2O + L-Cystathionine <=> NH3 + L-Cysteine + 2-Oxobutyrate
  CYSTAGLY-RXN, rxn30633; KEGG R01001; MetaCyc RXN-15130; Rhea 14005, 14006, 14007, 14008
H2O + Cinnamoyl-CoA <=> Hydroxycinnamoyl-CoA
  RXN-2002, rxn30799; dG'0 -0.6 +/- 0.4 kcal/mol (eQuilibrator); MetaCyc RXN-2002; obsolete duplicate of rxn20691, rxn32782, rxn32785
L-Aspartate + Indoleacetate <=> H2O + IAA-Asp
  RXN-2946, rxn30813; dG'0 0.9 +/- 0.7 kcal/mol (eQuilibrator); MetaCyc RXN-20753; Rhea 60428, 60429, 60430, 60431
H2O + trans-Zeatin riboside monophosphate => Phosphate + trans-Zeatin riboside
  RXN-4314, rxn30836; dG'0 -3.3 +/- 1.5 kcal/mol (dGPredictor); KEGG R08070; obsolete duplicate of rxn11696, rxn32068
H2O + cis-Zeatin riboside monophosphate => Phosphate + cis-Zeatin riboside
  RXN-4542, rxn30842; dG'0 -3.3 +/- 1.5 kcal/mol (dGPredictor); KEGG R08079; MetaCyc RXN-4542; obsolete duplicate of rxn07868
1-(3-aminopropyl)-4-aminobutanal <=> H2O + 1-(3-aminopropyl)-pyrrolinium
  RXN-6424, rxn30874; MetaCyc RXN-6424; obsolete duplicate of rxn24158
H2O + Inositol 1,2,4,5,6-pentakisphosphate <=> Phosphate + 1D-myo-inositol (1,2,5,6) tetrakisphosphate
  RXN-7243, rxn30888; dG'0 1.0 +/- 0.4 kcal/mol (eQuilibrator); MetaCyc RXN-7243; obsolete duplicate of rxn24267
H2O + 1D-myo-inositol (1,2,5,6) tetrakisphosphate <=> Phosphate + 1D-myo-inositol (1,2,6) trisphosphate
  RXN-7244, rxn30889; dG'0 -0.6 +/- 0.4 kcal/mol (eQuilibrator); MetaCyc RXN-7244; obsolete duplicate of rxn24268
H2O + 1D-myo-inositol (1,2,6) trisphosphate <=> Phosphate + 1D-myo-inositol (1,2) biphosphate
  RXN-7245, rxn30890; dG'0 -2.1 +/- 0.4 kcal/mol (eQuilibrator); MetaCyc RXN-7245; obsolete duplicate of rxn24269
H2O + 1D-myo-inositol (1,2) biphosphate => Phosphate + 1D-myo-inositol (2) monophosphate
  RXN-7246, rxn30891; dG'0 -3.7 +/- 0.4 kcal/mol (eQuilibrator); MetaCyc RXN-7246; obsolete duplicate of rxn24270, rxn33652
H2O + 1D-myo-inositol (1,2,3,6) tetrakisphosphate <=> Phosphate + 1D-myo-inositol (1,2,3) trisphosphate
  RXN-7248, rxn30893; dG'0 -0.6 +/- 0.4 kcal/mol (eQuilibrator); MetaCyc RXN-7248; obsolete duplicate of rxn24272, rxn33073, rxn33171
H2O + 1D-myo-inositol (1,2,3,6) tetrakisphosphate <=> Phosphate + 1D-myo-inositol (1,2,6) trisphosphate
  RXN-7249, rxn30894; dG'0 -0.6 +/- 0.4 kcal/mol (eQuilibrator); MetaCyc RXN-7249; obsolete duplicate of rxn24273
H2O + 1D-myo-inositol (1,2,3) trisphosphate <=> Phosphate + 1D-myo-inositol (1,2) biphosphate
  RXN-7250, rxn30895; dG'0 -2.1 +/- 0.4 kcal/mol (eQuilibrator); MetaCyc RXN-7250; obsolete duplicate of rxn24274, rxn32614, rxn32621
H2O + 1D-myo-inositol (1,2) biphosphate => Phosphate + Inositol 1-phosphate
  RXN-7251, rxn30896; dG'0 -3.7 +/- 0.4 kcal/mol (eQuilibrator); MetaCyc RXN-7251; obsolete duplicate of rxn24275, rxn31842
H2O + Inositol 1,2,3,5,6-pentakisphosphate <=> Phosphate + 1D-myo-inositol (1,2,3,4) tetrakisphosphate
  RXN-7301, rxn30899; dG'0 1.0 +/- 0.4 kcal/mol (eQuilibrator); MetaCyc RXN-7301; obsolete duplicate of rxn24279, rxn32121
H2O + 1D-myo-inositol (1,2,3,4) tetrakisphosphate <=> Phosphate + 1D-myo-inositol (1,2,3) trisphosphate
  RXN-7302, rxn30900; dG'0 -0.6 +/- 0.4 kcal/mol (eQuilibrator); MetaCyc RXN-7302; obsolete duplicate of rxn24280, rxn31771
H2O + 1D-myo-inositol (1,2,3,4) tetrakisphosphate <=> Phosphate + 1D-myo-inositol (2,3,4) trisphosphate
  RXN-7303, rxn30901; dG'0 -0.6 +/- 0.4 kcal/mol (eQuilibrator); MetaCyc RXN-7303; obsolete duplicate of rxn24281
H2O + 1D-myo-inositol (2,3,4) trisphosphate <=> Phosphate + 1D-myo-inositol (2,4) bisphosphate
  RXN-7304, rxn30902; dG'0 -2.1 +/- 0.4 kcal/mol (eQuilibrator); MetaCyc RXN-7304; obsolete duplicate of rxn24282
H2O + 1D-myo-inositol (2,4) bisphosphate => Phosphate + 1D-myo-inositol (2) monophosphate
  RXN-7305, rxn30903; dG'0 -3.7 +/- 0.4 kcal/mol (eQuilibrator); MetaCyc RXN-7305; obsolete duplicate of rxn24283
3-(2-propenoic acid)-4,6-hydroxy cyclohexa-2,5-dienone => H2O + 3-(2-propenoic acid)-o-benzoquinone
  RXN-8333, rxn30953; MetaCyc RXN-8333; obsolete duplicate of rxn24823, rxn33480
3 H+ + 6,8-dihydroxypurine => H2O + HYXN
  RXN-8751, rxn30968; MetaCyc RXN-8751; not balanced as written (CI:2); obsolete duplicate of rxn25124, rxn31964, rxn31966, rxn31968, rxn31970, rxn31974
2 H+ + 6,8-dihydroxypurine => H2O + 8-hydroxypurine
  RXN-8754, rxn30971; dG'0 6.5 +/- 0.5 kcal/mol (eQuilibrator); MetaCyc RXN-8754; not balanced as written (CI:2); obsolete duplicate of rxn25127
UDP-L-rhamnose + Kaempferol 3-O-glucoside <=> UDP + kaempferol-3-O-glucopyranoside-7-O-rhamnopyranoside
  RXN1F-443, rxn31008; MetaCyc RXN1F-443; also called kaempferol 3-glucoside 7-rhamnosyltransferase
UDP-L-rhamnose + Kaempferol => UDP + H+ + kaempferol-3-O-rhamnopyranoside
  RXN1F-474, rxn31010; dG'0 -19.1 +/- 0.4 kcal/mol (eQuilibrator); MetaCyc RXN1F-474; also called kaempferol 3-rhamnosyltransferase
UDP-L-rhamnose + kaempferol-3-O-rhamnopyranoside <=> UDP + kaempferol-3-O-rhamnopyranoside-7-O-rhamnopyranoside
  RXN1F-475, rxn31011; MetaCyc RXN1F-475; also called kaempferol 3-rhamnoside 7-rhamnosyltransferase
S-Adenosyl-L-methionine + tRNA guanine <=> S-Adenosyl-homocysteine + H+ + tRNA containing N2-methylguanine
  R_S_Adenosyl_L_methionine_tRNA_guanine_N2_methyltransferase;_S_Adenosyl_L_methionine_tRNA__guanine_N2___methyltransferase, rxn31396; KEGG R00598; also called R_S_Adenosyl_L_methionine_tRNA_guanine_N2_methyltransferase;_S_Adenosyl_L_methionine_tRNA_guanine_N2___methyltransferase; S-Adenosyl-L-methionine:tRNA (guanine-N2-)-methyltransferase; S-Adenosyl-L-methionine:tRNA guanine N2-methyltransferase; obsolete duplicate of rxn11549
2 H2O + NAD + (E)-Cinnamate => NADH + Acetate + 2 H+ + Benzoate
  R_R01426_p, rxn31419; KEGG R01426; MetaCyc RXN-9336; obsolete duplicate of rxn01039
Acetyl-CoA + Enzyme N6-(dihydrolipoyl)lysine <=> CoA + [Dihydrolipoyllysine-residue acetyltransferase] S-acetyldihydrolipoyllysine
  R_acetyl_CoA_enzyme_N6__dihydrolipoyl_lysine_S_acetyltransferase, rxn31433; KEGG R02569; also called R_acetyl_CoA_enzyme_N6_dihydrolipoyl_lysine_S_acetyltransferase
UDP-N-acetylglucosamine + Phosphatidylinositol <=> UDP + (GlcNAc)1(Ino-P)1
  R_R05916_c, rxn31479; KEGG R05916; not balanced as written (CPDFORMERROR)
Palmitoyl-CoA + (GlcN)1(Ino-P)1 <=> CoA + (GlcN)1(Ino(acyl)-P)1
  R_R05918_c, rxn31480; KEGG R05918; not balanced as written (CPDFORMERROR)
Dolichyl phosphate D-mannose + (GlcN)1(Ino(acyl)-P)1 <=> Dolichyl phosphate + (GlcN)1(Ino(acyl)-P)1(Man)1
  R_R05919_c, rxn31481; KEGG R05919; not balanced as written (CPDFORMERROR)
Dolichyl phosphate D-mannose + (GlcN)1(Ino(acyl)-P)1(Man)2(EtN)1(P)1 <=> Dolichyl phosphate + (GlcN)1(Ino(acyl)-P)1(Man)3(EtN)1(P)1
  R_R05922_c, rxn31482; KEGG R05922; not balanced as written (CPDFORMERROR)
H2O + Globoside <=> N-Acetyl-D-chondrosamine + Globotriaosylceramide
  R_R05963_c, rxn31484; KEGG R05963; not balanced as written (CPDFORMERROR)
GDP-mannose + (GlcNAc)2(Man)1(PP-Dol)1 <=> GDP + (GlcNAc)2(Man)2(PP-Dol)1
  R_R05973_c, rxn31488; KEGG R05973; not balanced as written (CPDFORMERROR)
Protein asparagine + (Glc)3(GlcNAc)2(Man)9(PP-Dol)1 <=> Dolichyl diphosphate + (Glc)3(GlcNAc)2(Man)9(Asn)1
  R_R05976_c, rxn31489; KEGG R05976; not balanced as written (CPDFORMERROR)
4 H2O + (GlcNAc)2(Man)9(Asn)1 <=> 4 D-Mannose + (GlcNAc)2(Man)5(Asn)1
  R_R05982_c, rxn31491; KEGG R05982; not balanced as written (CPDFORMERROR)
UDP-N-acetylglucosamine + (GlcNAc)2(Man)5(Asn)1 <=> UDP + (GlcNAc)3(Man)5(Asn)1
  R_R05983_c, rxn31492; KEGG R05983; not balanced as written (CPDFORMERROR)
2 H2O + (GlcNAc)3(Man)5(Asn)1 <=> 2 D-Mannose + (GlcNAc)3(Man)3(Asn)1
  R_R05984_c, rxn31493; KEGG R05984; not balanced as written (CPDFORMERROR)
GDP-L-fucose + (Gal)3(GalNAc)1(Glc)1(GlcNAc)1(LFuc)1(Cer)1 <=> GDP + Type IIIH glycolipid
  R_R06031_c, rxn31494; KEGG R06031; not balanced as written (CPDFORMERROR)
GDP-L-fucose + (Gal)4(GalNAc)1(Glc)1(GlcNAc)2(LFuc)1(Cer)1 <=> GDP + (Gal)4(GalNAc)1(Glc)1(GlcNAc)2(LFuc)2(Cer)1
  R_R06041_c, rxn31495; KEGG R06041; not balanced as written (CPDFORMERROR)
GDP-L-fucose + Monofucosyllactoisooctaosylceramide <=> GDP + (Gal)4(Glc)1(GlcNAc)3(LFuc)2(Cer)1
  R_R06086_c, rxn31496; KEGG R06086; not balanced as written (CPDFORMERROR)
GDP-L-fucose + (Gal)3(Glc)1(GlcNAc)1(Cer)1 <=> GDP + Type IB glycolipid
  R_Galactoside_alpha_1_2_L_fucosyltransferase, rxn31497; KEGG R06170; also called Galactoside alpha-1,2-L-fucosyltransferase; not balanced as written (CPDFORMERROR)
UDP-N-acetylglucosamine + (MurNAc)1(D-Ala-D-Ala-A2pm-gamma-D-Glu-Ala)1(PP-Und)1 <=> UDP + (GlcNAc)1(MurNAc)1(D-Ala-D-Ala-A2pm-gamma-D-Glu-Ala)1(PP-Und)1
  R_R06174_c, rxn31498; KEGG R06174; not balanced as written (CPDFORMERROR)
Dolichyl phosphate D-mannose + (GlcNAc)2(Man)5(PP-Dol)1 <=> Dolichyl phosphate + (GlcNAc)2(Man)6(PP-Dol)1
  R_R06258_c, rxn31499; KEGG R06258; not balanced as written (CPDFORMERROR)
Dolichyl phosphate D-mannose + (GlcNAc)2(Man)6(PP-Dol)1 <=> Dolichyl phosphate + (GlcNAc)2(Man)7(PP-Dol)1
  R_R06259_c, rxn31500; KEGG R06259; not balanced as written (CPDFORMERROR)
Dolichyl phosphate D-mannose + (GlcNAc)2(Man)8(PP-Dol)1 <=> Dolichyl phosphate + (GlcNAc)2(Man)9(PP-Dol)1
  R_R06261_c, rxn31501; KEGG R06261; not balanced as written (CPDFORMERROR)
(GlcNAc)2(Man)9(PP-Dol)1 + Dolichyl D-glucosyl phosphate <=> Dolichyl phosphate + (Glc)1(GlcNAc)2(Man)9(PP-Dol)1
  R_R06262_c, rxn31502; KEGG R06262; also called dolichyl beta-D-glucosyl phosphate:D-Man-alpha-(1->2)-D-Man-alpha-(1->2)-D-Man-alpha-(1->3)-[D-Man-alpha-(1->2)-D-Man-alpha-(1->3)-[D-Man-alpha-(1->2)-D-Man-alpha-(1->6)]-D-Man-alpha-(1->6)]-D-Man-beta-(1->4)-D-GlcNAc-beta-(1->4)-D-GlcNAc-diphosphodolichol alpha-1,3-glucosyltransferase; not balanced as written (CPDFORMERROR)
(Glc)1(GlcNAc)2(Man)9(PP-Dol)1 + Dolichyl D-glucosyl phosphate <=> Dolichyl phosphate + (Glc)2(GlcNAc)2(Man)9(PP-Dol)1
  R_R06263_c, rxn31503; KEGG R06263; also called dolichyl beta-D-glucosyl phosphate:D-Glc-alpha-(1->3)-D-Man-alpha-(1->2)-D-Man-alpha-(1->2)-D-Man-alpha-(1->3)-[D-Man-alpha-(1->2)-D-Man-alpha-(1->3)-[D-Man-alpha-(1->2)-D-Man-alpha-(1->6)]-D-Man-alpha-(1->6)]-D-Man-beta-(1->4)-D-GlcNAc-beta-(1->4)-D-GlcNAc-diphosphodolichol alpha-1,3-glucosyltransferase; not balanced as written (CPDFORMERROR)
(Glc)2(GlcNAc)2(Man)9(PP-Dol)1 + Dolichyl D-glucosyl phosphate <=> Dolichyl phosphate + (Glc)3(GlcNAc)2(Man)9(PP-Dol)1
  R_R06264_c, rxn31504; KEGG R06264; also called dolichyl beta-D-glucosyl phosphate:D-Glc-alpha-(1->3)-D-Glc-alpha-(1->3)-D-Man-alpha-(1->2)-D-Man-alpha-(1->2)-D-Man-alpha-(1->3)-[D-Man-alpha-(1->2)-D-Man-alpha-(1->3)-[D-Man-alpha-(1->2)-D-Man-alpha-(1->6)]-D-Man-alpha-(1->6)]-D-Man-beta-(1->4)-D-GlcNAc-beta-(1->4)-D-GlcNAc-diphosphodolichol alpha-1,2-glucosyltransferase; not balanced as written (CPDFORMERROR)
cis-1,2-Dihydroxy-1,2-dihydro-7-methylnaphthalene => m-Cresotic acid
  R_R06938_p, rxn31516; KEGG R06938; not balanced as written (MI:C:-3/H:-5/O:1|CI:-1); obsolete duplicate of rxn04747
H2O + (Gal)3(GlcNAc)2(S)2 <=> Galactose + (Gal)2(GlcNAc)2(S)2
  R_R07807_c, rxn31532; KEGG R07807; not balanced as written (CPDFORMERROR)
H2O + (Gal)2(GlcNAc)2(S)1 <=> N-Acetyl-D-chondrosamine + (Gal)2(GlcNAc)1(S)1
  R_R07809_c, rxn31533; KEGG R07809; not balanced as written (CPDFORMERROR)
H2O + (Gal)2(GlcNAc)2(S)2 <=> N-Acetyl-D-chondrosamine + (Gal)2(GlcNAc)1(S)1
  R_R07810_c, rxn31534; KEGG R07810; not balanced as written (CPDFORMERROR)
H2O + (GlcA)2(GlcNAc)2(S)2 <=> N-Acetyl-D-glucosamine + (GlcA)2(GlcNAc)1(S)2
  R_R07816_c, rxn31536; KEGG R07816; not balanced as written (CPDFORMERROR)
H2O + (GlcNAc)1(Man)2 <=> D-Mannose + (GlcNAc)1(Man)1
  R_R08718_c, rxn31549; KEGG R08718; not balanced as written (CPDFORMERROR)
2-Oxoglutarate + L-Serine <=> L-Glutamate + Hydroxypyruvate
  R_Rxn_mod_1_p, rxn31551; dG'0 1.1 +/- 0.2 kcal/mol (eQuilibrator); MetaCyc RXN-974; obsolete duplicate of rxn25799, rxn32469
NH3 + Formate + 4-Oxoglutaramate + AH2 <=> 3 H2O + 4-Imidazolone-5-propanoate + A
  R_R04283_c, rxn31607; KEGG R04283; not balanced as written (MI:H:2/N:1/R:1); obsolete duplicate of rxn11597
H2O + 1D-myo-inositol (1,2,3,4) tetrakisphosphate <=> Phosphate + 1D-myo-inositol (1,2,3) trisphosphate
  RXN-7302, rxn31771; dG'0 -0.6 +/- 0.4 kcal/mol (eQuilibrator); MetaCyc RXN-7302; obsolete duplicate of rxn24280, rxn30900
H2O + Isopentenyl adenosine <=> D-Ribose + N6-Dimethylallyladenine
  RXN-4315, rxn31796; dG'0 -0.7 +/- 0.7 kcal/mol (eQuilibrator); KEGG R08072; MetaCyc RXN-4315; obsolete duplicate of rxn07861
D-Lactate <=> Pyruvate + 2 H+ + 2 e-
  RXN0-5261, rxn31800; MetaCyc RXN0-5261; not balanced as written (MI:R:2|CI:2); obsolete duplicate of rxn26266
2 Acetaldehyde <=> ACTN
  RXN3O-470, rxn31809; dG'0 -2.3 +/- 0.7 kcal/mol (eQuilibrator); MetaCyc RXN3O-470; BiGG ACALDCD; Rhea 54364, 54365, 54366, 54367; also called Acetaldehyde condensation; obsolete duplicate of rxn13211, rxn26744, rxn26745, rxn31811
2 Acetaldehyde <=> ACTN
  RXN3O-470, rxn31811; dG'0 -2.3 +/- 0.7 kcal/mol (eQuilibrator); MetaCyc RXN3O-470; BiGG ACALDCD; Rhea 54364, 54365, 54366, 54367; also called Acetaldehyde condensation; obsolete duplicate of rxn13211, rxn26744, rxn26745, rxn31809
H2O + Glutathione episulfonium ion <=> H+ + S-(2-Hydroxyethyl)glutathione
  -, rxn31822; KEGG R07117; obsolete duplicate of rxn04920, rxn31823, rxn31824, rxn31825
H2O + Glutathione episulfonium ion <=> H+ + S-(2-Hydroxyethyl)glutathione
  -, rxn31823; KEGG R07117; obsolete duplicate of rxn04920, rxn31822, rxn31824, rxn31825
H2O + Glutathione episulfonium ion <=> H+ + S-(2-Hydroxyethyl)glutathione
  -, rxn31824; KEGG R07117; obsolete duplicate of rxn04920, rxn31822, rxn31823, rxn31825
H2O + Glutathione episulfonium ion <=> H+ + S-(2-Hydroxyethyl)glutathione
  -, rxn31825; KEGG R07117; obsolete duplicate of rxn04920, rxn31822, rxn31823, rxn31824
H2O + 1D-myo-inositol (1,2) biphosphate => Phosphate + Inositol 1-phosphate
  RXN-7251, rxn31842; dG'0 -3.7 +/- 0.4 kcal/mol (eQuilibrator); MetaCyc RXN-7251; obsolete duplicate of rxn24275, rxn30896
H2O + NADPH + Isopentenyl-ADP => NADP + 3 H+ + trans-Zeatin riboside diphosphate
  RXN-4306, rxn31846; dG'0 -11.5 +/- 0.7 kcal/mol (eQuilibrator); MetaCyc RXN-4306; not balanced as written (CI:4); obsolete duplicate of rxn07843
H2S2O3 + O-Acetyl-L-homoserine + trdrd <=> Acetate + H+ + Sulfite + Homocysteine + trdox
  O-acetyl-L-homoserine acetate-lyase (L-homocysteine forming), rxn31910; KEGG R02026; obsolete duplicate of rxn06078
3 H+ + 6,8-dihydroxypurine => H2O + HYXN
  RXN-8751, rxn31964; MetaCyc RXN-8751; not balanced as written (CI:2); obsolete duplicate of rxn25124, rxn30968, rxn31966, rxn31968, rxn31970, rxn31974
3 H+ + 6,8-dihydroxypurine => H2O + HYXN
  RXN-8751, rxn31966; MetaCyc RXN-8751; not balanced as written (CI:2); obsolete duplicate of rxn25124, rxn30968, rxn31964, rxn31968, rxn31970, rxn31974
3 H+ + 6,8-dihydroxypurine => H2O + HYXN
  RXN-8751, rxn31968; MetaCyc RXN-8751; not balanced as written (CI:2); obsolete duplicate of rxn25124, rxn30968, rxn31964, rxn31966, rxn31970, rxn31974
3 H+ + 6,8-dihydroxypurine => H2O + HYXN
  RXN-8751, rxn31970; MetaCyc RXN-8751; not balanced as written (CI:2); obsolete duplicate of rxn25124, rxn30968, rxn31964, rxn31966, rxn31968, rxn31974
3 H+ + 6,8-dihydroxypurine => H2O + HYXN
  RXN-8751, rxn31974; MetaCyc RXN-8751; not balanced as written (CI:2); obsolete duplicate of rxn25124, rxn30968, rxn31964, rxn31966, rxn31968, rxn31970
3-epi-6-Deoxocathasterone => 2 H+ + 22alpha-Hydroxy-5alpha-campestan-3-one
  -, rxn32022; dG'0 -11.3 +/- 0.6 kcal/mol (eQuilibrator); KEGG R07788; MetaCyc RXN-11532; not balanced as written (CI:-2); obsolete duplicate of rxn15702, rxn32023
3-epi-6-Deoxocathasterone => 2 H+ + 22alpha-Hydroxy-5alpha-campestan-3-one
  -, rxn32023; dG'0 -11.3 +/- 0.6 kcal/mol (eQuilibrator); KEGG R07788; MetaCyc RXN-11532; not balanced as written (CI:-2); obsolete duplicate of rxn15702, rxn32022
H2O + trans-Zeatin riboside monophosphate => Phosphate + trans-Zeatin riboside
  RXN-4314, rxn32068; dG'0 -3.3 +/- 1.5 kcal/mol (dGPredictor); KEGG R08070; obsolete duplicate of rxn11696, rxn30836
Typhasterol => 2 H+ + 3-Dehydroteasterone
  RXN-718, rxn32103; dG'0 -11.3 +/- 0.6 kcal/mol (eQuilibrator); KEGG R07469; MetaCyc RXN-718; not balanced as written (CI:-2); obsolete duplicate of rxn07301
H2O + Inositol 1,2,3,5,6-pentakisphosphate <=> Phosphate + 1D-myo-inositol (1,2,3,4) tetrakisphosphate
  RXN-7301, rxn32121; dG'0 1.0 +/- 0.4 kcal/mol (eQuilibrator); MetaCyc RXN-7301; obsolete duplicate of rxn24279, rxn30899
NADPH + O2 + H+ + Benzoyl-CoA => H2O + NADP + 2-hydroxybenzoyl-CoA
  RXN-2008, rxn32123; MetaCyc RXN-2008; obsolete duplicate of rxn23762, rxn32125, rxn32186, rxn32190
NADPH + O2 + H+ + Benzoyl-CoA => H2O + NADP + 2-hydroxybenzoyl-CoA
  RXN-2008, rxn32125; MetaCyc RXN-2008; obsolete duplicate of rxn23762, rxn32123, rxn32186, rxn32190
NADPH + O2 + H+ + Benzoyl-CoA => H2O + NADP + 2-hydroxybenzoyl-CoA
  RXN-2008, rxn32186; MetaCyc RXN-2008; obsolete duplicate of rxn23762, rxn32123, rxn32125, rxn32190
NADPH + O2 + H+ + Benzoyl-CoA => H2O + NADP + 2-hydroxybenzoyl-CoA
  RXN-2008, rxn32190; MetaCyc RXN-2008; obsolete duplicate of rxn23762, rxn32123, rxn32125, rxn32186
H2O + Isopentenyl-AMP => Phosphate + Isopentenyl adenosine
  RXN-4313, rxn32265; dG'0 -3.3 +/- 1.5 kcal/mol (dGPredictor); KEGG R08069; obsolete duplicate of rxn07858
3-phosphoadenylylsulfate + Quercetin 3,3',7-trissulfate => Adenosine 3-5-bisphosphate + H+ + quercetin 3, 7, 3', 4'-tetrasulfate
  RXN-10132, rxn32314; MetaCyc RXN-10132; obsolete duplicate of rxn20877
NAD + H+ + 2 e- <=> NADH
  RXN0-5248, rxn32334; MetaCyc RXN0-5248; not balanced as written (MI:R:-2|CI:-2); obsolete duplicate of rxn26155
H2O + dichlorocarbene <=> H+ + 2 Cl- + CO
  RXN-8407, rxn32370; MetaCyc RXN-8407; obsolete duplicate of rxn24902, rxn32372, rxn32375
H2O + dichlorocarbene <=> H+ + 2 Cl- + CO
  RXN-8407, rxn32372; MetaCyc RXN-8407; obsolete duplicate of rxn24902, rxn32370, rxn32375
H2O + dichlorocarbene <=> H+ + 2 Cl- + CO
  RXN-8407, rxn32375; MetaCyc RXN-8407; obsolete duplicate of rxn24902, rxn32370, rxn32372
2 H+ + Fumarate + 2 e- <=> Succinate
  RXN0-5245, rxn32440; MetaCyc RXN0-5245; not balanced as written (MI:R:-2|CI:-2); obsolete duplicate of rxn26154, rxn32463
ATP + 1D-myo-inositol (3,4,6)-trisphosphate <=> ADP + H+ + Inositol 3,4,5,6-tetrakisphosphate
  RXN-7204, rxn32441; dG'0 -5.7 +/- 0.4 kcal/mol (eQuilibrator); MetaCyc RXN-7204; obsolete duplicate of rxn24261
2 H+ + Fumarate + 2 e- <=> Succinate
  RXN0-5245, rxn32463; MetaCyc RXN0-5245; not balanced as written (MI:R:-2|CI:-2); obsolete duplicate of rxn26154, rxn32440
NADPH + O2 + H+ + 2-Polyprenylphenol <=> H2O + NADP + 3-Polyprenylcatechol
  2-polyprenylphenol,NADPH:oxygen oxidoreductase (6-hydroxylating), rxn32466; KEGG R08768; obsolete duplicate of rxn14385
2-Oxoglutarate + L-Serine <=> L-Glutamate + Hydroxypyruvate
  RXN-974, rxn32469; dG'0 1.1 +/- 0.2 kcal/mol (eQuilibrator); MetaCyc RXN-974; also called R_Rxn_mod_1_p; obsolete duplicate of rxn25799, rxn31551
(1S,2R)-Naphthalene epoxide => 1-Naphthol
  -, rxn32508; KEGG R07010; obsolete duplicate of rxn04817
H2O + trans-Zeatin riboside diphosphate => Phosphate + 2 H+ + trans-Zeatin riboside monophosphate
  RXN-4312, rxn32534; dG'0 -7.2 +/- 1.8 kcal/mol (dGPredictor); KEGG R08064; MetaCyc RXN-4312; obsolete duplicate of rxn11694
H2O + H+ + 3-Hydroxy-L-1-pyrroline-5-carboxylate <=> L-4-Hydroxyglutamatesemialdehyde
  -, rxn32541; KEGG R04443; MetaCyc RXN-14471; BiGG PHCHGS, PHCHGSm; also called L-1-Pyrroline-3-hydroxy-5-carboxylate spontaneous conversion to L-4-Hydroxyglutamate semialdehyde; L-1-Pyrroline-3-hydroxy-5-carboxylatespontaneousconversiontoL-4-Hydroxyglutamatesemialdehyde; obsolete duplicate of rxn03070, rxn30419
Glycerol-3-phosphate <=> 2 H+ + Glycerone-phosphate + 2 e-
  RXN0-5257, rxn32600; MetaCyc RXN0-5257; not balanced as written (MI:R:2|CI:2); obsolete duplicate of rxn26179
H2O + 1D-myo-inositol (1,2,3) trisphosphate <=> Phosphate + 1D-myo-inositol (1,2) biphosphate
  RXN-7250, rxn32614; dG'0 -2.1 +/- 0.4 kcal/mol (eQuilibrator); MetaCyc RXN-7250; obsolete duplicate of rxn24274, rxn30895, rxn32621
H2O + 1D-myo-inositol (1,2,3) trisphosphate <=> Phosphate + 1D-myo-inositol (1,2) biphosphate
  RXN-7250, rxn32621; dG'0 -2.1 +/- 0.4 kcal/mol (eQuilibrator); MetaCyc RXN-7250; obsolete duplicate of rxn24274, rxn30895, rxn32614
S-Adenosyl-L-methionine + Desmosterol <=> S-Adenosyl-homocysteine + 5 H+ + 5,7,22,24(28)-Ergostatetraenol
  -, rxn32624; KEGG R04763; not balanced as written (CI:4); obsolete duplicate of rxn03259, rxn32625
S-Adenosyl-L-methionine + Desmosterol <=> S-Adenosyl-homocysteine + 5 H+ + 5,7,22,24(28)-Ergostatetraenol
  -, rxn32625; KEGG R04763; not balanced as written (CI:4); obsolete duplicate of rxn03259, rxn32624
2 H2O + dichlorocarbene <=> Formate + 3 H+ + 2 Cl-
  RXN-8408, rxn32637; MetaCyc RXN-8408; obsolete duplicate of rxn24903, rxn32640, rxn32649
2 H2O + dichlorocarbene <=> Formate + 3 H+ + 2 Cl-
  RXN-8408, rxn32640; MetaCyc RXN-8408; obsolete duplicate of rxn24903, rxn32637, rxn32649
2 H2O + dichlorocarbene <=> Formate + 3 H+ + 2 Cl-
  RXN-8408, rxn32649; MetaCyc RXN-8408; obsolete duplicate of rxn24903, rxn32637, rxn32640
S-Adenosyl-L-methionine + Esculetin <=> S-Adenosyl-homocysteine + H+ + Scopoletin
  RXN-9263, rxn32667; MetaCyc RXN-13473; Rhea 68948, 68949, 68950, 68951
S-Adenosyl-L-methionine + Esculetin <=> S-Adenosyl-homocysteine + H+ + Scopoletin
  RXN-9263, rxn32675; MetaCyc RXN-13473; Rhea 68948, 68949, 68950, 68951; obsolete duplicate of rxn32667, rxn32678
S-Adenosyl-L-methionine + Esculetin <=> S-Adenosyl-homocysteine + H+ + Scopoletin
  RXN-9263, rxn32678; MetaCyc RXN-13473; Rhea 68948, 68949, 68950, 68951; obsolete duplicate of rxn32667, rxn32675
ATP + Inositol 3,4-bisphosphate <=> ADP + H+ + 1D-myo-inositol (3,4,6)-trisphosphate
  RXN-7203, rxn32680; dG'0 -4.2 +/- 0.4 kcal/mol (eQuilibrator); MetaCyc RXN-7203; obsolete duplicate of rxn24260
H2O + Isopentenyl adenosine <=> 2 H+ + trans-Zeatin riboside
  RXN-4316, rxn32696; dG'0 2.0 +/- 0.4 kcal/mol (eQuilibrator); MetaCyc RXN-4316; not balanced as written (CI:2); obsolete duplicate of rxn07855
H2O + Cinnamoyl-CoA <=> Hydroxycinnamoyl-CoA
  RXN-2002, rxn32782; dG'0 -0.6 +/- 0.4 kcal/mol (eQuilibrator); MetaCyc RXN-2002; obsolete duplicate of rxn20691, rxn30799, rxn32785
H2O + Cinnamoyl-CoA <=> Hydroxycinnamoyl-CoA
  RXN-2002, rxn32785; dG'0 -0.6 +/- 0.4 kcal/mol (eQuilibrator); MetaCyc RXN-2002; obsolete duplicate of rxn20691, rxn30799, rxn32782
H2O + 6,8-dihydroxypurine => H+ + Urate
  RXN-8752, rxn32787; MetaCyc RXN-8752; not balanced as written (CI:2); obsolete duplicate of rxn25125, rxn32789, rxn32790, rxn32791, rxn32795
H2O + 6,8-dihydroxypurine => H+ + Urate
  RXN-8752, rxn32789; MetaCyc RXN-8752; not balanced as written (CI:2); obsolete duplicate of rxn25125, rxn32787, rxn32790, rxn32791, rxn32795
H2O + 6,8-dihydroxypurine => H+ + Urate
  RXN-8752, rxn32790; MetaCyc RXN-8752; not balanced as written (CI:2); obsolete duplicate of rxn25125, rxn32787, rxn32789, rxn32791, rxn32795
H2O + 6,8-dihydroxypurine => H+ + Urate
  RXN-8752, rxn32791; MetaCyc RXN-8752; not balanced as written (CI:2); obsolete duplicate of rxn25125, rxn32787, rxn32789, rxn32790, rxn32795
NH3 + HCN + 4-Oxobutanoate => H2O + H+ + 4-Amino-4-cyanobutanoic acid
  -, rxn32792; KEGG R01650; obsolete duplicate of rxn01206
H2O + 6,8-dihydroxypurine => H+ + Urate
  RXN-8752, rxn32795; MetaCyc RXN-8752; not balanced as written (CI:2); obsolete duplicate of rxn25125, rxn32787, rxn32789, rxn32790, rxn32791
6-Deoxotyphasterol => 2 H+ + 3-Dehydro-6-deoxoteasterone
  RXN-776, rxn32823; dG'0 -11.3 +/- 0.6 kcal/mol (eQuilibrator); KEGG R07473; MetaCyc RXN-776; not balanced as written (CI:-2); obsolete duplicate of rxn07305, rxn33049, rxn33054
D-Mannose1-phosphate + GDP-L-galactose <=> GDP-mannose + L-Galactose 1-phosphate
  RXN4FS-12, rxn32839; Rhea 65708, 65709, 65710, 65711
Pyruvate + H+ + Acetaldehyde <=> CO2 + ACTN
  RXN0-2022, rxn32854; MetaCyc RXN0-2022; BiGG PYRDC2; Rhea 54368, 54369, 54370, 54371; also called pyruvate decarboxylase (acetoin-forming); obsolete duplicate of rxn13394, rxn26000, rxn26001, rxn32856
Pyruvate + H+ + Acetaldehyde <=> CO2 + ACTN
  RXN0-2022, rxn32856; MetaCyc RXN0-2022; BiGG PYRDC2; Rhea 54368, 54369, 54370, 54371; also called pyruvate decarboxylase (acetoin-forming); obsolete duplicate of rxn13394, rxn26000, rxn26001, rxn32854
H2O + Isopentenyl-ADP => Phosphate + 2 H+ + Isopentenyl-AMP
  RXN-4311, rxn32891; dG'0 -7.2 +/- 1.8 kcal/mol (dGPredictor); KEGG R08062; MetaCyc RXN-4311; obsolete duplicate of rxn07851
H2O + 1D-myo-inositol (1,2,3,5,6) pentakisphosphate <=> Phosphate + 1D-myo-inositol (1,2,3,6) tetrakisphosphate
  RXN-7247, rxn32928; dG'0 1.0 +/- 0.4 kcal/mol (eQuilibrator); MetaCyc RXN-7247; obsolete duplicate of rxn24271, rxn32929
H2O + 1D-myo-inositol (1,2,3,5,6) pentakisphosphate <=> Phosphate + 1D-myo-inositol (1,2,3,6) tetrakisphosphate
  RXN-7247, rxn32929; dG'0 1.0 +/- 0.4 kcal/mol (eQuilibrator); MetaCyc RXN-7247; obsolete duplicate of rxn24271, rxn32928
Fecosterol <=> Episterol
  -, rxn32938; dG'0 1.6 +/- 2.1 kcal/mol (dGPredictor); KEGG R07497; MetaCyc RXN3O-203; BiGG C8STI, ERG2; Rhea 33435, 33436, 33437, 33438; also called C-8 sterol isomerase; obsolete duplicate of rxn07328